Chlorpheniramine maleate, hydrocodone bitartrate and pseudoephedrine
KEGG drug D11088
Also called: Zutripro (TN)

## Properties
- Component: Chlorpheniramine maleate, Hydrocodone bitartrate, Pseudoephedrine hydrochloride

## Efficacy
- Cold remedy

## Interactions
- DDI search

## Classification
- Anatomical Therapeutic Chemical (ATC) classification > R RESPIRATORY SYSTEM > R05 COUGH AND COLD PREPARATIONS > R05D COUGH SUPPRESSANTS, EXCL. COMBINATIONS WITH EXPECTORANTS > R05DA Opium alkaloids and derivatives > R05DA20 Combinations
- USP drug classification > Respiratory Tract/Pulmonary Agents > Cold-Cough > Chlorpheniramine Maleate/ Hydrocodone Bitartrate/ Pseudoephedrine Hydrochloride

## Comment
- ATC code: R05DA20

## Cross-references
- PubChem: 375581035
